EC 3.4.24.56: insulysin (BRENDA) (part 8 of 10)
Reaction: Degradation of insulin, glucagon and other polypeptides. No action on proteins
Inhibitors (-) in Rattus norvegicus: [(Z)-1-[N-3-aminopropyl]-N-(n-propyl)amino]diazen-1-ium-1,2-dolate (nitric oxide donors decrease both insulin and amyloid beta degrading activities of insulysin. Insulin-degrading activity is more sensitive to nitric oxide inhibition than amyloid beta degrading activity. Insulysin-mediated regulation of proteasome activity is affected similarly to insulin-degrading activity. S-nitrosylation of enzyme does not affect the insulin degradation products produced by the enzyme, nor does nitric oxide affect insulin binding to insulysin. Inhibition is noncompetitive) [Cordes 2009]; 1,10-phenanthroline (a Zn-chelator) [Bennett 2009]; InsL3 (competitively inhibits the degradation of insulin, and crosslinking of insulin to IDE) [Bennett 2009]; relaxin (competitively inhibits the degradation of insulin, and crosslinking of insulin to IDE) [Bennett 2009]; relaxin-3 (competitively inhibits the degradation of insulin, and crosslinking of insulin to IDE) [Bennett 2009]; nestin (insulin degradation activity of IDE is suppressed by about 50% by either nestin or phosphorylated vimentin, while the cleavage of bradykinin-mimetic peptide by IDE is increased 2 to 3fold) [Chou 2009]; phosphorylated vimentin (insulin degradation activity of IDE is suppressed by about 50% by either nestin or phosphorylated vimentin, while the cleavage of bradykinin-mimetic peptide by IDE is increased 2 to 3fold) [Chou 2009]; ATP (interacts via the phosphate moiety, inhibits IDE and shifts the oligomeric equilibrium promoting the transition from tetramer to dimer and from closed to open state) [Hulse 2009]; 2-mercaptoethanol [Alper 2009]; 4,7-phenanthroline [Alper 2009]; cysteine [Alper 2009]; DTT [Alper 2009]; Insulin (substrate inhibition) [Alper 2009]; IDE is inhibited by metal chelators, thiol modifiers, inhibitors of cysteine protease activity and insulin, no inhibition by GTP and DMSO, poor inhibition by ATP [Alper 2009]; PMSF [Alper 2009]; glutathione (oxidized glutathione inhibits IDE through glutathionylation, which is reversible by dithiothreitol but not by ascorbic acid) [Cordes 2011]; S-nitrosoglutathione (inhibits IDE-mediated degradation of two IDE substrates, insulin and amyloid beta) [Cordes 2011]
Ki in Rattus norvegicus: 0.000045 mM for ATP (pH 7.4, 37°C, 3.0 mM ATP) [Camberos 2001]; 0.000056 mM for ATP (pH 7.4, 37°C, 0.3 mM ATP) [Camberos 2001]; 0.00015 mM for ATP (pH 7.4, 37°C, allosteric inhibition) [Camberos 2001]
IC50 in Rattus norvegicus: 0.0000444 mM for InsL3 (pH not specified in the publication, temperature not specified in the publication) [Bennett 2009]; 0.0000537 mM for relaxin-3 (pH not specified in the publication, temperature not specified in the publication) [Bennett 2009]; 0.000182 mM for relaxin (pH not specified in the publication, temperature not specified in the publication) [Bennett 2009]
KM in Rattus norvegicus: 0.005-0.007 mM for Insulin [Chowdhary 1985]; 0.000022 mM for Insulin [Duckworth 1972, Baskin 1973]; 0.0000158 mM for desalanine-insulin [Baskin 1973]; 0.0000244 mM for monoarginine-insulin (diarginine-insulin) [Baskin 1973]; 0.000044 mM for destridecapeptide-proinsulin [Baskin 1973]; 0.000055 mM for desnonapeptide-proinsulin [Baskin 1973]; 0.000176 mM for desdipeptide-proinsulin [Baskin 1973]; 0.0002342 mM for Proinsulin (cleaved) [Baskin 1973]; 0.0008572 mM for Proinsulin [Baskin 1973]; 0.000024 mM for Insulin [McKenzie 1984]; no relation between Km and the chemical dissimilarity between bovine insulin and endogenous insulin of the species [Mannor 1984]; 0.00025-0.00065 mM for Insulin (Km is species-dependent) [Mannor 1984]; 0.0001 mM for Insulin [Burghen 1972]; 0.000058 mM for Insulin (pH 7.4, 37°C) [Camberos 2001]; 0.014 mM for 2-aminobenzoyl-GGFLRKHGQ-(N-(2,4-dinitrophenyl)ethylenediamine) (mutant E111L, pH 7.3) [Song 2005a]; 0.0156 mM for 2-aminobenzoyl-GGFLRKHGQ-(N-(2,4-dinitrophenyl)ethylenediamine) (mutant E111V, pH 7.3) [Song 2005a]; 0.0274 mM for 2-aminobenzoyl-GGFLRKHGQ-(N-(2,4-dinitrophenyl)ethylenediamine) (mutant E111F, pH 7.3) [Song 2005a]; 0.0287 mM for 2-aminobenzoyl-GGFLRKHGQ-(N-(2,4-dinitrophenyl)ethylenediamine) (wild-type, K0.5-value, pH 7.3) [Song 2005a]; 0.083 mM for 2-aminobenzoyl-GGFLRKHGQ-(N-(2,4-dinitrophenyl)ethylenediamine) (mutant H112D, pH 7.3) [Song 2005a]; 0.158 mM for 2-aminobenzoyl-GGFLRKHGQ-(N-(2,4-dinitrophenyl)ethylenediamine) (mutant H112Q, pH 7.3) [Song 2005a]; 0.204 mM for 2-aminobenzoyl-GGFLRKHGQ-(N-(2,4-dinitrophenyl)ethylenediamine) (mutant E111A, pH 7.3) [Song 2005a]; 0.0059 mM for Abz-GGFLRKHGQEDDnp (pH 7.4, 37°C, 56 kDa detagged fragment of recombinant His6-tagged enzyme) [Song 2006]; 0.0075 mM for Abz-GGFLRKHGQEDDnp (pH 7.4, 37°C, 76 kDa detagged fragment of recombinant His6-tagged enzyme) [Song 2006]; 0.0254 mM for Abz-GGFLRKHGQEDDnp (pH 7.4, 37°C, recombinant His6-tagged full-length enzyme) [Song 2006]; 0.063 mM for ATP (pH 7.4, 37°C) [Camberos 2007]; 0.219 mM for Abz-SEKKDNYIIKGV-nitroY-OH (pH 9.2, 37°C, recombinant enzyme) [Alper 2009]; 9.6 mM for Abz-GGFLRKHGQ-EDDnp (wild-type, pH 7.4, temperature not specified in the publication) [Noinaj 2012]; 17.3 mM for Abz-GGFLRKHGQ-EDDnp (mutant K898A/K899A/S901A, pH 7.4, temperature not specified in the publication) [Noinaj 2012]; 21.3 mM for Abz-GGFLRKHGQ-EDDnp (mutant R429S, pH 7.4, temperature not specified in the publication) [Noinaj 2012]
KM in Rattus norvegicus: 0.0066 mM for Abz-GGFLRKHGQ-EDDnp (pH 7.4, temperature not specified in the publication, mutant DELTAC lacking the C-terminal region) [Song 2010]; 0.0215 mM for Abz-GGFLRKHGQ-EDDnp (pH 7.4, temperature not specified in the publication, wild-type) [Song 2010]; 0.0068 mM for Abz-GGFLRKHGQ-EDDnp (pH 7.4, temperature not specified in the publication, mutant T609F, Vmax: 2.6 nmol/min/mg) [Noinaj 2011]; 0.0085 mM for Abz-GGFLRKHGQ-EDDnp (pH 7.4, temperature not specified in the publication, mutant I374S, Vmax: 3.45 nmol/min/mg) [Noinaj 2011]; 0.00861 mM for Abz-GGFLRKHGQ-EDDnp (pH 7.4, temperature not specified in the publication, mutant V360S, Vmax: 2 nmol/min/mg) [Noinaj 2011]; 0.01587 mM for Abz-GGFLRKHGQ-EDDnp (pH 7.4, temperature not specified in the publication, wild-type, Vmax: 35.5 nmol/min/mg) [Noinaj 2011]; 0.0111 mM for Abz-Gly-Gly-Leu-Arg-Lys-His-Gly-Gln-EDDnp (37°C, pH 7.4, without activator) [Song 2017]
kcat in Rattus norvegicus: 2-3.7 s-1 for 2-aminobenzoyl-GGFLRKHGQ-(N-(2,4-dinitrophenyl)ethylenediamine) (mutant H112D, pH 7.3) [Song 2005a]; 2.4 s-1 for 2-aminobenzoyl-GGFLRKHGQ-(N-(2,4-dinitrophenyl)ethylenediamine) (mutant E111V, pH 7.3) [Song 2005a]; 6.5 s-1 for 2-aminobenzoyl-GGFLRKHGQ-(N-(2,4-dinitrophenyl)ethylenediamine) (mutant E111L, pH 7.3) [Song 2005a]; 11.4 s-1 for 2-aminobenzoyl-GGFLRKHGQ-(N-(2,4-dinitrophenyl)ethylenediamine) (mutant E111F, pH 7.3) [Song 2005a]; 17.5 s-1 for 2-aminobenzoyl-GGFLRKHGQ-(N-(2,4-dinitrophenyl)ethylenediamine) (mutant E111A, pH 7.3) [Song 2005a]; 1953 s-1 for 2-aminobenzoyl-GGFLRKHGQ-(N-(2,4-dinitrophenyl)ethylenediamine) (mutant H112Q, pH 7.3) [Song 2005a]; 162600 s-1 for 2-aminobenzoyl-GGFLRKHGQ-(N-(2,4-dinitrophenyl)ethylenediamine) (wild-type, pH 7.3) [Song 2005a]; 0.72 s-1 for Abz-GGFLRKHGQEDDnp (pH 7.4, 37°C, 56 kDa detagged fragment of recombinant His6-tagged enzyme) [Song 2006]; 0.77 s-1 for Abz-GGFLRKHGQEDDnp (pH 7.4, 37°C, 76 kDa detagged fragment of recombinant His6-tagged enzyme) [Song 2006]; 93.17 s-1 for Abz-GGFLRKHGQEDDnp (pH 7.4, 37°C, recombinant His6-tagged full-length enzyme) [Song 2006]; 104 s-1 for Abz-GGFLRKHGQEDDnp (pH 7.4, 37°C, recombinant His6-tagged full-length enzyme) [Song 2006]; 0.078 s-1 for Abz-GGFLRKHGQ-EDDnp (mutant R429S, pH 7.4, temperature not specified in the publication) [Noinaj 2012]; 0.086 s-1 for Abz-GGFLRKHGQ-EDDnp (wild-type, pH 7.4, temperature not specified in the publication) [Noinaj 2012]; 0.258 s-1 for Abz-GGFLRKHGQ-EDDnp (mutant K898A/K899A/S901A, pH and temperature not specified in the publication) [Noinaj 2012]; 0.01 s-1 for Abz-GGFLRKHGQ-EDDnp (pH 7.4, temperature not specified in the publication, mutant DELTAC lacking the C-terminal region) [Song 2010]; 0.043 s-1 for Abz-GGFLRKHGQ-EDDnp (pH 7.4, temperature not specified in the publication, wild-type) [Song 2010]
Specific activity in Rattus norvegicus: assay methods [Becker 1995]; activities of recombinant His-tagged full-length enzyme and detagged recombinant enzyme fragments with different substrates, overview [Song 2006]; 0.22 µmol/min/mg (pH 9.2, 37°C, purified recombinant His-tagged enzyme, substrate Abz-SEKKDNYIIKGV-nitroY-OH) [Alper 2009]
Function in Rattus norvegicus: physiological function (IDE is a ubiquitously expressed metalloproteinase responsible for the intracellular degradation of insulin, but possibly also for the cellular proteolysis of relaxin, InsL3 and relaxin-3) [Bennett 2009]; physiological function (IDE plays a key role in degrading both amyloid beta and insulin) [Du 2009]; malfunction (reduced neuronal expression of insulin-degrading enzyme in the left and right dorsolateral prefrontal cortex, but not in other brain areas investigated, of haloperidol-treated rats) [Bernstein 2009]; metabolism (palmitic acid and docosahexaenoic acid opposingly regulate the expression of insulin-degrading enzyme in neurons) [Du 2010]; IDE activity protects against Alzheimer's disease, IDE suppression of IDE induces the pathology [Du 2010]; physiological function (IDE is an important protease responsible for the degradation of amyloid-beta in neural cells) [Du 2010]; malfunction (susceptibility of Goto-Kakizaki rats to diabetes due to IDE polymorphisms) [Hulse 2009]; physiological function (IDE is important in maintaining insulin levels and in insulin catabolism) [Hulse 2009]
Expression in Rattus norvegicus: up-regulated (peroxisome proliferator-activated receptor gamma, PPARgamma, increases IDE levels acting as a positive regulator. PPARgamma participates in the insulin-induced IDE expression in neurons, it binds to the IDE gene promoter flanking a functional PPRE in primary neurons) [Du 2009]; down-regulated (reduced neuronal expression of insulin-degrading enzyme in the left and right dorsolateral prefrontal cortex, but not in other brain areas investigated, of haloperidol-treated rats) [Bernstein 2009]; down-regulated (palmitic acid suppresses the expression of IDE and induces Alzheimer's disease) [Du 2010]; up-regulated (docosahexaenoic acid induces the expression of IDE in primary hippocampal neurons and prevents Alzheimer's disease) [Du 2010]
Localisation in Rattus norvegicus: cytosol [Ryan 1983, Brush 1982, Chowdhary 1985, Authier 1994, Ansorge 1984, Camberos 2001, Edbauer 2002, Kurochkin 2001, Qiu 2006, Chou 2009]; endoplasmic reticulum (membrane-associated activity is highly latent) [Chowdhary 1985]; soluble [Baskin 1973]; peroxisome (cloned cDNAs of insulin degrading enzyme (human, rat and Drosophila melanogaster) reveal a deduced classical peroxisomal targeting sequence A/SKL at their carboxyl termini, this may account for the peroxisomal location of the enzyme) [Authier 1994]; cytoplasm [Edbauer 2002]; peroxisome [Kurochkin 2001, Hersh 2006, Qiu 2006, Hulse 2009]; cytosol (primarily) [Hersh 2006]; mitochondrion (a form of the enzyme derived from an alternative translational start site that can localize to mitochondria) [Hersh 2006]; extracellular [Qiu 2006]; plasma membrane [Qiu 2006]; rough endoplasmic reticulum [Qiu 2006]; cytosol (cytosolic enzyme shows a longer half-life compared with the detergent-resistant membrane-associated form) [Bulloj 2008]; membrane (cytosolic enzyme shows a longer half-life compared with the detergent-resistant membrane-associated form. The detergent-resistant membrane-associated enzyme co-localizes with amyloid beta. Distribution and activity is sensitive to manipulation of lipid composition in vitro and in vivo) [Bulloj 2008]; cell surface [Hulse 2009]; cytosol (mainly) [Hulse 2009]; endosome [Hulse 2009]; extracellular (secreted) [Hulse 2009]; mitochondrion [Hulse 2009]; endosome (binding to phosphatdidylinositol phosphates facilitates its localization to endosomes) [Song 2017]
Source tissue in Rattus norvegicus: skeletal muscle [Duckworth 1990, Ryan 1983, Duckworth 1979, Duckworth 1972, Baskin 1973, Werlen 1994, Ebrahim 1991, Camberos 2007]; liver [Brush 1982, Chowdhary 1985, Brush 1973, Ebrahim 1991, Rawlings 1991b, McKenzie 1984, Ansorge 1984, Brush 1977, Burghen 1972, Brush 1983, Cordes 2009, Bennett 2009, Hulse 2009, Cordes 2011]; prostate gland (activity and amount of enzyme decrease in the cytosolic fraction with castration and increase with testpsterone treatment) [Udrisar 2005]; uterus (activity and amount of enzyme decrease during metestrus and increase with estradiol treatment and proestrus) [Udrisar 2005]; brain [Hersh 2006, Hulse 2009]; neuron (primary cell culture) [Hersh 2006]; commercial preparation (recombinant enzyme) [Camberos 2007]; brain (high expression level, increased expression level during development) [Qiu 2006]; liver (high expression level) [Qiu 2006]; ubiquitous tissue expression [Qiu 2006]; muscle (high expression level) [Qiu 2006]; testis (high expression level, increased expression level during development) [Qiu 2006]; muscle [Cordes 2009, Hulse 2009, Cordes 2011]; brain (native enzyme, insulysin is able to form a stable complex with amyloid beta) [Llovera 2008]; commercial preparation [Grasso 2009]; neuron (hippocampal neuron) [Bulloj 2008]; IDE is a ubiquitously expressed metalloproteinase [Bennett 2009]; cerebellum [Du 2009]; hippocampus [Du 2009]; neuron (primary culture, immunohistochemic expression analysis, overview) [Du 2009]; C6 glioma cell (glioma cells) [Chou 2009]; brain (left and right dorsolateral prefrontal cortex, immunohistochemic IDE expression analysis, overview) [Bernstein 2009]; hypothalamus [Bernstein 2009]; neuron [Bernstein 2009, Du 2010]; hippocampus (fetal) [Du 2010]; adipose tissue [Hulse 2009]; adrenal gland [Hulse 2009]; heart [Hulse 2009]; kidney [Hulse 2009]; lung [Hulse 2009]; IDE activity levels in decreasing order in liver, pancreas, kidney, testis, adrenal gland, spleen, ovary, lung, heart, muscle, brain, and adipose tissue [Hulse 2009]; ovary [Hulse 2009]; pancreas [Hulse 2009]; spleen [Hulse 2009]; testis [Hulse 2009]
Post-translational modification in Rattus norvegicus: proteolytic modification (treatment of the recombinant N-terminally His6-tagged IDE with proteinase K leads to the initial cleavage of the His tag and linker region, followed by C-terminal cleavages resulting in intermediate fragments of 95 and 76 kDa and finally a relatively stable 56 kDa fragment, overview) [Song 2006]
Variants in Rattus norvegicus: E111Q (inactive mutant) [Edbauer 2002]; H18R/A890V (plus silent mutation at codon 934, naturally occuring missense mutations occuring in a rat model of type 2 diabetes mellitus, resulting in decreased catalytic efficiency and 15-30% deficit in degradation of both insulin and insulin Abeta. Endogenously secreted insulin Abeta40 and Abeta42 are significantly elevated in primnary neuronal cultures from mutant animals) [Farris 2004]; E111A (change in the substrate response from sigmoidal to hyperbolic. Activating effect of ATP or triphosphate with substrate 2-aminobenzoyl-GGFLRKHGQ-(N-(2,4-dinitrophenyl)ethylenediamine) on wild-type is dampened. Mutant recognizes additional cleavage sites in substrate beta-endorphin) [Song 2005a]; E111F (change in the substrate response from sigmoidal to hyperbolic. Activating effect of ATP or triphosphate with substrate 2-aminobenzoyl-GGFLRKHGQ-(N-(2,4-dinitrophenyl)ethylenediamine) on wild-type is dampened. Mutant recognizes additional cleavage sites in substrate beta-endorphin) [Song 2005a]; E111L (change in the substrate response from sigmoidal to hyperbolic. Activating effect of ATP or triphosphate with substrate 2-aminobenzoyl-GGFLRKHGQ-(N-(2,4-dinitrophenyl)ethylenediamine) on wild-type is dampened. Mutant recognizes additional cleavage sites in substrate beta-endorphin) [Song 2005a]; E111V (change in the substrate response from sigmoidal to hyperbolic. Activating effect of ATP or triphosphate with substrate 2-aminobenzoyl-GGFLRKHGQ-(N-(2,4-dinitrophenyl)ethylenediamine) on wild-type is dampened. Mutant recognizes additional cleavage sites in substrate beta-endorphin) [Song 2005a]; H112D (change in the substrate response from sigmoidal to hyperbolic. Activating effect of ATP or triphosphate with substrate 2-aminobenzoyl-GGFLRKHGQ-(N-(2,4-dinitrophenyl)ethylenediamine) on wild-type is changed to inhibition. Affinity to Zn2+ is lower than in wild-type) [Song 2005a]; H112Q (change in the substrate response from sigmoidal to hyperbolic. Activating effect of ATP or triphosphate with substrate 2-aminobenzoyl-GGFLRKHGQ-(N-(2,4-dinitrophenyl)ethylenediamine) on wild-type is changed to inhibition. Affinity to Zn2+ is lower than in wild-type) [Song 2005a]; heterologous expression in Saccharomyces cerevisiae, enzyme can promote the in vivo production of yeast a-factor mating pheromone, but cannot substitue for other fuctions of yeast Axl1p. Enzyme requires an intact C-terminus for optimal activity [Kim 2005]
Variants in Rattus norvegicus: H18R/A890V (naturally occuring mutations in the insulysin gene in GK rats causing 30% reduced enzyme activity and type 2 diabetes as well as increased amyloid beta peptide levels , the rats exhibit defects in both insulin action and insulin degradation, the increased amyloid beta-peptide levels do not lead to increased steady-state levels of its activity due to compensatory degradative mechanisms in the brain) [Hersh 2006]; construction of transgenic mice with increased enzyme levels show that the enzyme prevents and treats Alzheimer's disease formation [Qiu 2006]; E768A (naturally occuring mutation of IDE) [Alper 2009]; Y248C (naturally occuring mutation of IDE) [Alper 2009]; K898A/K899A/S901A (mutant shows greatly decreased activation by the polyphosphate anions ATP and PPP, mutant is also deficient in activation by small peptides and has reduced intracellular function relative to unmodified IDE. Km and kcat (Abz-GGFLRKHGQ-EDDnp) higher than wild-type) [Noinaj 2012]; R429S (mutant shows greatly decreased activation by the polyphosphate anions ATP and PPP. kcat (Abz-GGFLRKHGQ-EDDnp) comparable to wild-type and Km (Abz-GGFLRKHGQ-EDDnp) higher than wild-type) [Noinaj 2012]; mutant with a deleted putative dimer interface in the C-terminal region is created, which results in a monomeric variant. Monomeric IDE retains enzymatic activity. Monomeric IDE retains, 25% of the wild type activity substrate (Abz-GGFLRKHGQ-EDDnp). With the peptide substrates beta-endorphin and amyloid beta peptide 1-40, monomeric IDE retains 1 to 0.25% of wild type activity. No activation through bradykinin or dynorphin B-9. Monomeric IDE is not activated by polyphosphates [Song 2010]; E111F (crystal structure of a catalytically compromised E111F mutant of IDE has electron density for peptide ligands bound at the active site in domain 1 and a distal site in domain 2) [Noinaj 2011]; I374S (mutation in the distal site eliminates allosterism, Vmax decreased approximately 10fold compared to wild-type, Km (Abz-GGFLRKHGQ-EDDnp) roughly similar to wild-type, no heterotropic activation with bradykinin, no significant activation through ATP) [Noinaj 2011]; V360S (mutation in the distal site eliminates allosterism, Vmax decreased approximately 10fold compared to wild-type, Km (Abz-GGFLRKHGQ-EDDnp) roughly similar to wild-type, no heterotropic activation with bradykinin, ATP activation is reduced to 8fold) [Noinaj 2011]; Y609F (mutation in the distal site eliminates allosterism, Vmax decreased approximately 10fold compared to wild-type, Km (Abz-GGFLRKHGQ-EDDnp) roughly similar to wild-type, no heterotropic activation with bradykinin, no significant activation through ATP) [Noinaj 2011]
Variants in Rattus norvegicus: K898A/K899A/S901A (variant with mutations in the polyanion-binding site shows reduced activation by myoinositol 1,4,5-trisphosphate and phytic acid) [Song 2017]; Y609F (activation by myoinositol 1,4,5-trisphosphate and phytic acid is decreased in the mutant enzyme) [Song 2017]
Subunits in Rattus norvegicus: x * 110000, human, SDS-PAGE [Duckworth 1990]; the protease is a complex of rather easily dissociating units, which severly complicates its purification [Brush 1982]; x * 110000, pig, SDS-PAGE [Werlen 1994]; sedimentation analysis shows that enzyme in Tris buffers mainly consists of monomers and dimers, in phosphate buffer there are monomers, dimers and tetramers. Tris buffer supplemented with 4 mM triphosphate contains enzyme as monomer and high oligomers, but without dimers [Song 2004]; monomer (1 * 110000, about) [Hersh 2006]; monomer (1 * 110000, SDS-PAGE) [Camberos 2007]; both recombinant and brain enzyme are able to form a stable complex with amyloid beta that resists dissociation after treatment with strong denaturants. Amyloid beta sequence 17-27 is sufficient to form a stable complex with IDE. Monomeric as opposed to aggregated amyloid beta is competent to associate irreversibly with IDE following a very slow kinetics. Partial denaturation of IDE as well as preincubation with a 10fold molar excess of insulin prevent complex formation. Amyloid beta remains bound to a 25 kDa N-terminal fragment of IDE in an SDS-resistant manner [Llovera 2008]; the two domains of the monomer form a crypt to enclose the substrate and prevent entry or escape of the substrates [Hulse 2009]; oligomer (monomeric IDE is composed of two domains, N- and C-terminal domain, of about 55000 Da, can occur as tetramer or dimer) [Hulse 2009]; dimer [Song 2010, Noinaj 2011]; monomer (mutant with a deleted putative dimer interface in the C-terminal region is created, which results in a monomeric variant. Monomeric IDE retains 25% of the wild type activity substrate (Abz-GGFLRKHGQ-EDDnp). With the peptide substrates beta-endorphin and amyloid beta peptide, monomeric IDE retains 1 to 0.25% of wild type activity. No activation through bradykinin or dynorphin B-9. Monomeric IDE is not activated by polyphosphates) [Song 2010]
Molecular weight in Rattus norvegicus: 110000 Da (x * 110000, human, SDS-PAGE) [Duckworth 1990]; 300000 Da (rat, gel filtration) [Chowdhary 1985]; 110000 Da (x * 110000, pig, SDS-PAGE) [Werlen 1994]; amino acid sequence [Rawlings 1991b]; 80000 Da (rat, gel filtration) [Burghen 1972]; 110000 Da (SDS-PAGE) [Camberos 2001, Bennett 2000]; 170000 Da (gel filtration) [Camberos 2001]; 300000 Da (gel filtration) [Camberos 2001]; 110000 Da (about) [Hersh 2006]; 110000 Da (gel filtration) [Camberos 2007]; 110000 Da [Hulse 2009]
pH optimum in Rattus norvegicus: 7.5 [Brush 1982]; 7 [Chowdhary 1985]; 7.4 [Duckworth 1972]; 7.6 [McKenzie 1984, Burghen 1972]; 8.1 [Ansorge 1984]; 7.4 (assay at) [Song 2006, Camberos 2007, Chou 2009, Song 2010, Noinaj 2011]; 9.2 [Alper 2009]
pH range in Rattus norvegicus: 5.8-9.2 (pH profile, recombinant enzyme, overview) [Alper 2009]
Temperature optimum in Rattus norvegicus: 37 °C (assya at) [Song 2006]; 37 °C (assay at) [Camberos 2007, Chou 2009, Cordes 2011]; 37 °C [Alper 2009]
Temperature range in Rattus norvegicus: 25-49 °C (temperature profile, recombinant enzyme, overview) [Alper 2009]
pH stability in Rattus norvegicus: 7.5 (maximal stability) [Brush 1982]
Storage in Rattus norvegicus: 4°C or frozen, unstable [Duckworth 1972]
Cloning in Rattus norvegicus: cDNA cloned and overexpressed in human embryonic kidney 293 cells [Edbauer 2002]; recombinant enzyme produced in Sf9 cells [Song 2003]; expression of the N-terminally His6-tagged enzyme in Spodopterafrugiperda Sf9 cells using the baculovirus transfection system [Song 2006]; a form of the enzyme derived from an alternative translational start site that can localize to mitochondria instead of the cytosol [Hersh 2006]; expression in Escherichia coli [Llovera 2008]; IDE expression analysis in neuron tissue, overview [Du 2009]; cloning from C6 glioma cells, expression of recombinant GST-tagged wild-type IDE, and of recombinant IDE mutant E111Q [Chou 2009]; genotyping, IDE shows a large genetic variability [Hulse 2009]; recombinant expression of His6-tagged IDE in Escherichia coli strain BL21(DE3) [Alper 2009]; expressed as hexahistidine fusion proteins in SF9 insect cell [Noinaj 2011]
Purification in Rattus norvegicus: the protease is a complex of rather easily dissociating units, which severly complicates its purification [Brush 1982]; IDE is associated with other cellular proteins in its freshly isolated state and co-purifies to a variable degree with other proteins including multicatalytic proteinase [Bennett 1994]; partial [Ebrahim 1991, McKenzie 1984]; immunoaffinity method [Ogawa 1992]; native enzyme from skeletal muscle by anion exchange chromatography and chromatofocusing to homogeneity [Camberos 2007]; native enzyme from liver by a series of chromatographic steps [Bennett 2009]; recombinant GST-tagged wild-type and mutant IDEs [Chou 2009]; recombinant His6-tagged IDE from Escherichia coli strain BL21(DE3) by nickel affinity chromatography and gel filtration [Alper 2009]; using Ni-NTA chromatography [Noinaj 2011]
Application in Rattus norvegicus: medicine (the Alzheimer's beta-amyloid peptide is degraded by the enzyme) [Bennett 2000]; medicine (IDE represents a target for the development of a new class of drugs for the treatment of Alzheimer's disease that lowers amyloid beta-peptide levels by increasing ist rate of catabolism) [Song 2003]; medicine (enzyme is capable of cleavage of the 34 amino acid peptides resulting from internal proteolysis of genetically defect type 2 transmembrane protein BRI2 in patients with familial British dementia or familial Danish dementia. Enzymic degradation of peptide is more efficient with monomeric peptide than with aggregated peptide. Proteolysis of monomeric soluble peptide precursors by enzyme may delay peptide ABri and ADan aggregation in vivo) [Morelli 2005]
Names used in Rattus norvegicus: Insulin-degrading enzyme [Camberos 2001, Bennett 2000, Edbauer 2002, Song 2003, Kurochkin 2001, Camberos 2007, Qiu 2006, Bennett 2009, Du 2009, Chou 2009, Bernstein 2009, Du 2010, Hulse 2009, Alper 2009, Song 2017]; IDE [Bennett 2000, Edbauer 2002, Song 2003, Miller 2003, Kurochkin 2001, Song 2006, Hersh 2006, Camberos 2007, Qiu 2006, Bennett 2009, Du 2009, Chou 2009, Bernstein 2009, Du 2010, Hulse 2009, Alper 2009, Noinaj 2012, Song 2010, Cordes 2011, Noinaj 2011, Song 2017]; ADE [Kurochkin 2001]; amyloid degrading enzyme [Kurochkin 2001]; Insulin protease [Kurochkin 2001]; insulin degrading enzyme [Hersh 2006]; Insulinase [Bernstein 2009, Hulse 2009]; IDE belongs to the family of cryptidases [Hulse 2009]; IDE belongs to the M16A enzyme family [Alper 2009]; Insulysin [Noinaj 2012, Song 2010, Cordes 2011, Noinaj 2011]

References:
[Duckworth 1990] Duckworth, W.C.; Hamel, F.G.; Bennett, R.; Ryan, M.P.; Roth, R.A. Human red blood cell insulin-degrading enzyme and rat skeletal muscle insulin protease share antigenic sites and generate identical products from insulin (1990), J. Biol. Chem., 265, 2984-2987.
[Becker 1995] Becker, A.B.; Roth, R.A. Insulysin and pitrilysin: insulin-degrading enzymes of mammals and bacteria (1995), Methods Enzymol., 248, 693-703.
[Ryan 1983] Ryan, M.P.; Duckworth, W.C. Partial characterization of an endogenous inhibitor of a calcium-dependent form of insulin protease (1983), Biochem. Biophys. Res. Commun., 116, 195-203.
[Brush 1982] Brush, J.S.; Nascimento, C.G. Studies of the properties of the insulin protease of rat liver (1982), Biochim. Biophys. Acta, 704, 398-402.
[Chowdhary 1985] Chowdhary, B.K.; Smith, G.D.; Peters, T.J. Subcellular localization and partial characterization of insulin proteolytic activity in rat liver (1985), Biochim. Biophys. Acta, 840, 180-186.
[Duckworth 1979] Duckworth, W.C.; Stentz, F.B.; Heinemann, M.; Kitabchi, A.E. Initial site of insulin cleavage by insulin protease (1979), Proc. Natl. Acad. Sci. USA, 76, 635-639.
[Duckworth 1972] Duckworth, W.C.; Heinemann, M.A.; Kitabchi, A.E. Purification of insulin-specific protease by affinity chromatography (1972), Proc. Natl. Acad. Sci. USA, 69, 3698-3702.
[Baskin 1973] Baskin, F.K.; Kitachi, A.E. Substrate studies for insulin-specific protease (1973), Eur. J. Biochem., 37, 489-496.
[Brush 1973] Brush, J.S.; Shah, R.J. Purification and characterization of inhibitors of insulin specific protease in human serum (1973), Biochem. Biophys. Res. Commun., 53, 894-903.
[Bennett 1994] Bennett, R.G.; Hamel, F.G.; Duckworth, W.C. Identification and isolation of a cytosolic proteolytic complex containing insulin degrading enzyme and the multicatalytic proteinase (1994), Biochem. Biophys. Res. Commun., 202, 1047-1053.
[Werlen 1994] Werlen, R.C.; Offord, R.E.; Rose, K. Preparation and characterization of novel substrates of insulin proteinase (EC 3.4.99.45) (1994), Biochem. J., 302, 907-911.
[Ebrahim 1991] Ebrahim, A.; Hamel, F.G.; Bennett, R.G.; Duckworth, W.C. Identification of the metal associated with the insulin degrading enzyme (1991), Biochem. Biophys. Res. Commun., 181, 1398-1406.
[Rawlings 1991b] Rawlings, N.D.; Barrett, A.J. Potential metal ligands in the insulinase superfamily of endopeptidases (1991), Biochem. Soc. Trans., 19, 289S.
[Ogawa 1992] Ogawa, W.; Shii, K.; Yonezawa, K.; Baba, S.; Yokono, K. Affinity purification of insulin-degrading enzyme and its endogenous inhibitor from rat liver (1992), J. Biol. Chem., 267, 1310-1316.
[Authier 1994] Authier, F.; Rachubinski, R.A.; Posner, B.I.; Bergeron, J.M. Endosomal proteolysis of insulin by an acidic thiol metalloprotease unrelated to insulin degrading enzyme (1994), J. Biol. Chem., 269, 3010-3016.
[McKenzie 1984] McKenzie, R.A.; Burghen, G.A. Partial purification and characterization of insulin protease and its intracellular inhibitor from rat liver (1984), Arch. Biochem. Biophys., 229, 604-611.
[Ansorge 1984] Ansorge, S.; Bohley, P.; Kirschke, H.; Langner, J.; Wiederanders, B. The insulin and glucagon degrading proteinase of rat liver: a metal-dependent enzyme (1984), Biomed. Biochim. Acta, 43, 39-46.
[Mannor 1984] Mannor, G.; Movsas, B.; Yalow, R.S. Characterization of insulinase from mammalian and non-mammalian livers (1984), Life Sci., 34, 1341-1345.
[Brush 1977] Brush, J.S. Studies on inhibitors of the insulin protease of rat liver (1977), Biochem. Pharmacol., 26, 2349-2354.
[Burghen 1972] Burghen, G.A.; Kitabchi, A.E.; Brush, J.S. Characterization of a rat liver protease with specificity for insulin (1972), Endocrinology, 91, 633-642.
[Brush 1983] Brush, J.S.; Sonne, O.; Gliemann, J. Degradation of the four monoiodoinsulin isomers by the insulin protease of rat liver (1983), Biochim. Biophys. Acta, 757, 269-273.
[Camberos 2001] Camberos, M.C.; Perez, A.A.; Udrisar, D.P.; Wanderley, M.I.; Cresto, J.C. ATP inhibits insulin-degrading enzyme activity (2001), Exp. Biol. Med., 226, 334-341.
[Bennett 2000] Bennett, R.G.; Duckworth, W.C.; Hamel, F.G. Degradation of amylin by insulin-degrading enzyme (2000), J. Biol. Chem., 275, 36621-36625.
[Edbauer 2002] Edbauer, D.; Willem, M.; Lammich, S.; Steiner, H.; Haass, C. Insulin-degrading enzyme rapidly removes the beta-amyloid precursor protein intracellular domain (AICD) (2002), J. Biol. Chem., 277, 13389-13393.
[Song 2003] Song, E.S.; Juliano, M.A.; Juliano, L.; Hersh, L.B. Substrate activation of insulin-degrading enzyme (insulysin). A potential target for drug development (2003), J. Biol. Chem., 278, 49789-49794.
[Miller 2003] Miller, B.C.; Eckman, E.A.; Sambamurti, K.; Dobbs, N.; Chow, K.M.; Eckman, C.B.; Hersh, L.B.; Thiele, D.L. Amyloid-beta peptide levels in brain are inversely correlated with insulysin activity levels in vivo (2003), Proc. Natl. Acad. Sci. USA, 100, 6221-6226.
[Kurochkin 2001] Kurochkin, I.V. Insulin-degrading enzyme: embarking on amyloid destruction (2001), Trends Biochem. Sci., 26, 421-425.
[Farris 2004] Farris, W.; Mansourian, S.; Leissring, M.A.; Eckman, E.A.; Bertram, L.; Eckman, C.B.; Tanzi, R.E.; Selkoe, D.J. Partial loss-of-function mutations in insulin-degrading enzyme that induce diabetes also impair degradation of amyloid beta-protein (2004), Am. J. Pathol., 164, 1425-1434.
[Morelli 2005] Morelli, L.; Llovera, R.E.; Alonso, L.G.; Frangione, B.; de Prat-Gay, G.; Ghiso, J.; Castano, E.M. Insulin-degrading enzyme degrades amyloid peptides associated with British and Danish familial dementia (2005), Biochem. Biophys. Res. Commun., 332, 808-816.
[Udrisar 2005] Udrisar, D.P.; Wanderley, M.I.; Porto, R.C.; Cardoso, C.L.; Barbosa, M.C.; Camberos, M.C.; Cresto, J.C. Androgen- and estrogen-dependent regulation of insulin-degrading enzyme in subcellular fractions of rat prostate and uterus (2005), Exp. Biol. Med., 230, 479-486.
[Song 2004] Song, E.S.; Juliano, M.A.; Juliano, L.; Fried, M.G.; Wagner, S.L.; Hersh, L.B. ATP effects on insulin-degrading enzyme are mediated primarily through its triphosphate moiety (2004), J. Biol. Chem., 279, 54216-54220.
[Song 2005a] Song, E.S.; Daily, A.; Fried, M.G.; Juliano, M.A.; Juliano, L.; Hersh, L.B. Mutation of active site residues of insulin-degrading enzyme alters allosteric interactions (2005), J. Biol. Chem., 280, 17701-17706.
[Kim 2005] Kim, S.; Lapham, A.N.; Freedman, C.G.; Reed, T.L.; Schmidt, W.K. Yeast as a tractable genetic system for functional studies of the insulin-degrading enzyme (2005), J. Biol. Chem., 280, 27481-27490.
[Song 2006] Song, E.S.; Cady, C.; Fried, M.G.; Hersh, L.B. Proteolytic fragments of insulysin (IDE) retain substrate binding but lose allosteric regulation (2006), Biochemistry, 45, 15085-15091.
[Hersh 2006] Hersh, L.B. The insulysin (insulin degrading enzyme) enigma (2006), Cell. Mol. Life Sci., 63, 2432-2434.
[Camberos 2007] Camberos, M.d.; Cresto, J.C. Insulin-degrading enzyme hydrolyzes ATP (2007), Exp. Biol. Med., 232, 281-292.
[Qiu 2006] Qiu, W.Q.; Folstein, M.F. Insulin, insulin-degrading enzyme and amyloid beta-peptide in Alzheimers disease: review and hypothesis (2006), Neurobiol. Aging, 27, 190-198.
[Cordes 2009] Cordes, C.M.; Bennett, R.G.; Siford, G.L.; Hamel, F.G. Nitric oxide inhibits insulin-degrading enzyme activity and function through S-nitrosylation (2009), Biochem. Pharmacol., 77, 1064-1073.
[Llovera 2008] Llovera, R.E.; de Tullio, M.; Alonso, L.G.; Leissring, M.A.; Kaufman, S.B.; Roher, A.E.; de Prat Gay, G.; Morelli, L.; Castano, E.M. The catalytic domain of insulin-degrading enzyme forms a denaturant-resistant complex with amyloid beta peptide: implications for Alzheimer disease pathogenesis (2008), J. Biol. Chem., 283, 17039-17048.
[Grasso 2009] Grasso, G.; Rizzarelli, E.; Spoto, G. The proteolytic activity of insulin-degrading enzyme: a mass spectrometry study (2009), J. Mass Spectrom., 44, 735-741.
[Bulloj 2008] Bulloj, A.; Leal, M.C.; Surace, E.I.; Zhang, X.; Xu, H.; Ledesma, M.D.; Castano, E.M.; Morelli, L. Detergent resistant membrane-associated IDE in brain tissue and cultured cells: relevance to Abeta and insulin degradation (2008), Mol. Neurodegener., 3, 22.
[Bennett 2009] Bennett, R.G.; Heimann, D.G.; Hamel, F.G. Degradation of relaxin family peptides by insulin-degrading enzyme (2009), Ann. N. Y. Acad. Sci., 1160, 38-41.
[Du 2009] Du, J.; Zhang, L.; Liu, S.; Zhang, C.; Huang, X.; Li, J.; Zhao, N.; Wang, Z. PPARgamma transcriptionally regulates the expression of insulin-degrading enzyme in primary neurons (2009), Biochem. Biophys. Res. Commun., 383, 485-490.
[Chou 2009] Chou, Y.H.; Kuo, W.L.; Rosner, M.R.; Tang, W.J.; Goldman, R.D. Structural changes in intermediate filament networks alter the activity of insulin-degrading enzyme (2009), FASEB J., 23, 3734-3742.
[Bernstein 2009] Bernstein, H.G.; Ernst, T.; Lendeckel, U.; Bukowska, A.; Ansorge, S.; Stauch, R.; Have, S.T.; Steiner, J.; Dobrowolny, H.; Bogerts, B. Reduced neuronal expression of insulin-degrading enzyme in the dorsolateral prefrontal cortex of patients with haloperidol-treated, chronic schizophrenia (2009), J. Psychiatr. Res., 43, 1095-1105.
[Du 2010] Du, J.; Zhang, L.; Liu, S.; Wang, Z. Palmitic acid and docosahexaenoic acid opposingly regulate the expression of insulin-degrading enzyme in neurons (2010), Pharmazie, 65, 231-232.
[Hulse 2009] Hulse, R.E.; Ralat, L.A.; Wei-Jen, T. Structure, function, and regulation of insulin-degrading enzyme (2009), Vitam. Horm., 80, 635-648.
[Alper 2009] Alper, B.J.; Rowse, J.W.; Schmidt, W.K. Yeast Ste23p shares functional similarities with mammalian insulin-degrading enzymes (2009), Yeast, 26, 595-610.
[Noinaj 2012] Noinaj, N.; Song, E.S.; Bhasin, S.; Alper, B.J.; Schmidt, W.K.; Hersh, L.B.; Rodgers, D.W. Anion activation site of insulin-degrading enzyme (2012), J. Biol. Chem., 287, 48-57.
[Song 2010] Song, E.; Rodgers, D.; Hersh, L. A monomeric variant of insulin degrading enzyme (IDE) loses its regulatory properties (2010), PLoS ONE, 5, e9719.
[Cordes 2011] Cordes, C.; Bennett, R.; Siford, G.; Hamel, F. Redox regulation of insulin degradation by insulin-degrading enzyme (2011), PLoS ONE, 6, e18138.
[Noinaj 2011] Noinaj, N.; Bhasin, S.K.; Song, E.S.; Scoggin, K.E.; Juliano, M.A.; Juliano, L.; Hersh, L.B.; Rodgers, D.W. Identification of the allosteric regulatory site of insulysin (2011), PLoS ONE, 6, e20864.
[Song 2017] Song, E.S.; Jang, H.; Guo, H.F.; Juliano, M.A.; Juliano, L.; Morris, A.J.; Galperin, E.; Rodgers, D.W.; Hersh, L.B. Inositol phosphates and phosphoinositides activate insulin-degrading enzyme, while phosphoinositides also mediate binding to endosomes (2017), Proc. Natl. Acad. Sci. USA, 114, E2826-E2835 .